Reaction: ATP + 1,5-Anhydro-D-glucitol <-> ADP + 1,5-Anhydro-D-glucitol 6-phosphate (SABIO-RK)

Escherichia coli: N-acylmannosamine kinase (EC 2.7.1.60), nanK (P45425). Source: Divergent evolution of function in the ROK sugar kinase superfamily: role of enzyme loops in substrate specificity (PMID 17979299).
  - 1,5-Anhydro-D-glucitol + ATP => ADP + 1,5-Anhydro-D-glucitol 6-phosphate
  - 1,5-Anhydro-D-glucitol + ATP => ADP + 1,5-Anhydro-D-glucitol 6-phosphate; concentration(ATP) 0.0075 M, kcat/Km(1,5-Anhydro-D-glucitol) 1.7 ± 0.1 M^-1 s^-1
Saccharomyces cerevisiae: hexokinase (EC 2.7.1.1), HXK2 (P04807). Source: Substrate synergism and the kinetic mechanism of yeast hexokinase (PMID 7041974).
  - 1,5-Anhydro-D-glucitol + ATP => 1,5-Anhydro-D-glucitol 6-phosphate + ADP; cofactor Mg2+; rate law Random Bi Bi; pH 8, 25 °C; Vmax 0.03, Km(ATP) 0.000416 ± 5e-06 M, Km(1,5-Anhydro-D-glucitol) 0.003 M, Vmax/Km(ATP) 0.0049, specific enz. activity 2.217e-06 to 5.55e-06 katal l^-1